Candidate Homo sapiens genes, from OCR of the figure and alias matching: POLB, XRCC1, PARP1, PCNA, FEN1, LIG1

Caption: Classic base excision repair copes with various abnormal or modified bases, while single-strand break repair is a related, specialized pathway that resolves non-conventional 3′ or 5′ termini in DNA. Full pathway descriptions and protein details can be found in the text and . The large red line indicates the substrate base, whereas the smaller red box designates the 5′ sugar fragment prior to removal by POLꞵ (Short-patch) or during strand-displacement synthesis (Long-patch). The black slashes in SSBR represent various non-conventional ends processed by specific enzymes as discussed in the text.
Paper: Genome Integrity and Neurological Disease. Elle E. M. Scheijen, et al. Int J Mol Sci. 2022 Apr;23(8):4142. PMC9025063, F4
Pathway figure: Genome Integrity and Neurological Disease
